Norethindrone acetate (USP)
KEGG drug D00953
Also called: Norethisterone acetate (JAN); Aygestin (TN)

Properties:
Formula: C22H28O3
Exact mass: 340.2038
Mol weight: 340.45

Efficacy:
Contraceptive, Progesterone receptor agonist

Targets:
NR3C3 (PGR)

Pathways of the targets:
Oocyte meiosis (hsa04114)
Progesterone-mediated oocyte maturation (hsa04914)
Estrogen signaling pathway (hsa04915)

Interactions:
Drug interaction

Class:
Hormonal agent
DG02004  Progesterone
DG01666  Progesterone receptor agonist

Classification:
Anatomical Therapeutic Chemical (ATC) classification > G GENITO URINARY SYSTEM AND SEX HORMONES > G03 SEX HORMONES AND MODULATORS OF THE GENITAL SYSTEM > G03A HORMONAL CONTRACEPTIVES FOR SYSTEMIC USE > G03AC Progestogens > G03AC01 Norethisterone
Anatomical Therapeutic Chemical (ATC) classification > G GENITO URINARY SYSTEM AND SEX HORMONES > G03 SEX HORMONES AND MODULATORS OF THE GENITAL SYSTEM > G03D PROGESTOGENS > G03DC Estren derivatives > G03DC02 Norethisterone
USP drug classification > Contraceptives > Oral Progestins > Norethindrone
USP drug classification > Hormonal Agents, Stimulant/Replacement/Modifying (Sex Hormones/Modifiers) > Progestins > Norethindrone
Drug groups > Hormonal agent > DG02004  Progesterone > DG00456  Norethisterone
Drug groups > Hormonal agent > DG01666  Progesterone receptor agonist > DG00456  Norethisterone
Drug classes > Endocrine and hormonal agent > DG02004  Progesterone
Target-based classification of drugs > Nuclear receptors > Estrogen like receptors > 3-Ketosteroid receptor > NR3C3 (PGR)

Comment:
Progestin
Same as: C08152
ATC code: G03AC01 G03DC02
Chemical structure group: DG00456
Product (DG00456): D00182<JP/US> D00953<US>
Product (mixture): D04483<JP/US> D09188<JP/US> D12137<US> D12226<US>

Cross-references:
CAS: 51-98-9
PubChem: 7848016
LigandBox: D00953
NIKKAJI: J1.910K
